sedoheptulose bisphosphate bypass

Source: MetaCyc pathway diagram

Identifier: PWY0-1517

Processes:
1. D-sedoheptulose 7-phosphate + ATP => D-sedoheptulose-1,7-bisphosphate + ADP + H+
   catalysed by: PfkA
2. D-sedoheptulose-1,7-bisphosphate <=> DHAP + D-erythrose 4-phosphate
   catalysed by: cytosolic fructose-1,6-bisphosphate aldolase; FbaA; FbaB
